Pathway: glycerophospholipid metabolism
Organism: Haloarcula marismortui (strain ATCC 43049 / DSM 3752 / JCM 8966 / VKM B-1809) (Halobacterium marismortui)

Class: Membrane lipid metabolism

Member: CDP-archaeol synthase, gene carS (rrnAC3084), UniProt Q5UY54, EC 2.7.7.67
  2,3-bis-O-(geranylgeranyl)-sn-glycerol 1-phosphate + CTP + H(+) = CDP-2,3-bis-O-(geranylgeranyl)-sn-glycerol + diphosphate [RHEA:25690]
  Cofactors: Mg(2+)
  Location: Cell membrane; Multi-pass membrane protein
  Evidence for the pathway: by sequence model
Member: Glycerol-1-phosphate dehydrogenase [NAD(P)+], gene egsA (rrnAC0175), UniProt Q5V5G2, EC 1.1.1.261
  sn-glycerol 1-phosphate + NAD(+) = dihydroxyacetone phosphate + NADH + H(+) [RHEA:21412]
  sn-glycerol 1-phosphate + NADP(+) = dihydroxyacetone phosphate + NADPH + H(+) [RHEA:21416]
  Cofactors: Zn(2+)
  Location: Cytoplasm
  Function: Catalyzes the NAD(P)H-dependent reduction of dihydroxyacetonephosphate (DHAP or glycerone phosphate) to glycerol 1-phosphate (G1P). The G1P thus generated is used as the glycerophosphate backbone of phospholipids in the cellular membranes of Archaea.
  Evidence for the pathway: by sequence model
Member: Geranylgeranylglyceryl phosphate synthase, gene rrnAC1650, UniProt Q5V1N9, EC 2.5.1.41
  sn-glycerol 1-phosphate + (2E,6E,10E)-geranylgeranyl diphosphate = sn-3-O-(geranylgeranyl)glycerol 1-phosphate + diphosphate [RHEA:23404]
  Cofactors: Mg(2+)
  Location: Cytoplasm
  Evidence for the pathway: by sequence model
